Pathway: L-valine biosynthesis
Organism: Campylobacter concisus (strain 13826)

Class: Amino-acid biosynthesis

Sub-pathway: L-valine from pyruvate
Step 2 of 4: Ketol-acid reductoisomerase (NADP(+)), gene ilvC (Ccon26_13100), UniProt A7ZEF1, EC 1.1.1.86
  (2R)-2,3-dihydroxy-3-methylbutanoate + NADP(+) = (2S)-2-acetolactate + NADPH + H(+) [RHEA:22068]
  (2R,3R)-2,3-dihydroxy-3-methylpentanoate + NADP(+) = (S)-2-ethyl-2-hydroxy-3-oxobutanoate + NADPH + H(+) [RHEA:13493]
  Cofactors: Mg(2+)
  Function: Involved in the biosynthesis of branched-chain amino acids (BCAA). Catalyzes an alkyl-migration followed by a ketol-acid reduction of (S)-2-acetolactate (S2AL) to yield (R)-2,3-dihydroxy-isovalerate. In the isomerase reaction, S2AL is rearranged via a Mg-dependent methyl migration to produce 3-hydroxy-3-methyl-2-ketobutyrate (HMKB). In the reductase reaction, this 2-ketoacid undergoes a metal-dependent reduction by NADPH to yield (R)-2,3-dihydroxy-isovalerate.
  Evidence for the pathway: by sequence model
